beta-Alanine metabolism in Acinetobacter baumannii AYE
Subsystem of Curated model of A. baumannii AYE (BioModels MODEL2406250007), a genome-scale metabolic model of Acinetobacter baumannii AYE. It holds 5 reactions and 7 genes.

1. Aspartate 1-decarboxylase (ASP1DC), EC 4.1.1.15, 4.1.1.11
   L-Aspartate + H+ → Beta-Alanine + CO2  (cytosol)
   Genes: ABAYE_RS14875
   Rhea 19500, 19499; KEGG R00489; MetaNetX MNXR96077

2. B alanine pyruvate aminotransferase (APATr), EC 2.6.1.18
   Beta-Alanine + Pyruvate ⇌ L-Alanine + Malonate semialdehyde  (cytosol)
   Genes: ABAYE_RS06905
   Rhea 14078, 14077; KEGG R00907; MetaNetX MNXR95865

3. ALAB
   2-Oxoglutarate + Beta-Alanine ⇌ L-Glutamate + All-trans-Octaprenyl diphosphate  (cytosol)

4. CAO
   1 3 Diaminopropane + O2 ⇌ 3 Aminopropanal + Hydrogen peroxide + Ammonium  (cytosol)
   Genes: tynA [ABAYE_RS08870]

5. Beta-Aminopropion aldehyde NAD+ oxidoreductase (BAMPPALDOX)
   Beta-Aminopropion aldehyde + H2O + Nicotinamide adenine dinucleotide → Beta-Alanine + 2 H+ + Nicotinamide adenine dinucleotide - reduced  (cytosol)
   Genes: ABAYE_RS05595 or ABAYE_RS07685 or ABAYE_RS11785 or ABAYE_RS14150
   MetaNetX MNXR95891